Reaction: ATP + Coenzyme A + (15Z)-12-Oxophyto-10,15-dienoate <-> Diphosphate + AMP + 12-Oxo-10,15(Z)-phytodienoyl-CoA (SABIO-RK)

Arabidopsis thaliana: Acid--thiol ligases (EC 6.2.1), 4CLL5 (Q84P21). Source: Identification of a peroxisomal acyl-activating enzyme involved in the biosynthesis of jasmonic acid in Arabidopsis (PMID 16963437).
  ATP + (15Z)-12-Oxophyto-10,15-dienoate + Coenzyme A => AMP + Diphosphate + 12-Oxo-10,15(Z)-phytodienoyl-CoA; tissue leaf; recombinant; pH 7.5; Km((15Z)-12-Oxophyto-10,15-dienoate) 2.4e-05 M, concentration(ATP) 0.005 M, concentration(Coenzyme A) 0.0005 M, concentration((15Z)-12-Oxophyto-10,15-dienoate) 0 to 0.0001 M
Arabidopsis thaliana: Acid--thiol ligases (EC 6.2.1), 4CLL5 (Q84P21). Source: Jasmonates meet fatty acids: functional analysis of a new acyl-coenzyme A synthetase family from Arabidopsis thaliana (PMID 18267944).
  Coenzyme A + ATP + (15Z)-12-Oxophyto-10,15-dienoate => AMP + Diphosphate + 12-Oxo-10,15(Z)-phytodienoyl-CoA; rate law Michaelis-Menten; recombinant; pH 7.5; Km((15Z)-12-Oxophyto-10,15-dienoate) 2.7e-05 ± 1.3e-05 M, kcat/Km((15Z)-12-Oxophyto-10,15-dienoate) 5.62e+04 M^-1 s^-1, concentration(ATP) 0.005 M, concentration(unknown compound) 0.002 to 0.008 mg/ml, concentration(Coenzyme A) 0.0005 M, kcat 1.56 ± 0.4 s^-1, concentration((15Z)-12-Oxophyto-10,15-dienoate) 4e-06 to 0.0016 M
Arabidopsis thaliana: Acid--thiol ligases (EC 6.2.1), 4CLL9 (Q84P23). Source: A new type of peroxisomal acyl-coenzyme A synthetase from Arabidopsis thaliana has the catalytic capacity to activate biosynthetic precursors of jasmonic acid (PMID 15677481).
  (15Z)-12-Oxophyto-10,15-dienoate + Coenzyme A + ATP => 12-Oxo-10,15(Z)-phytodienoyl-CoA + AMP + Diphosphate; tissue leaf; rate law Michaelis-Menten; recombinant; pH 7.5; concentration(ATP) 0.005 M, concentration(Coenzyme A) 0.0005 M, Km((15Z)-12-Oxophyto-10,15-dienoate) 1.1e-05 ± 5e-06 M, concentration((15Z)-12-Oxophyto-10,15-dienoate) 4e-06 to 0.0016 M, kcat/Km((15Z)-12-Oxophyto-10,15-dienoate) 2.379e+05 M^-1 s^-1, kcat 2.62 ± 0.93 s^-1, concentration(unknown compound) 0.002 to 0.008 mg/ml
Arabidopsis thaliana: Acid--thiol ligases (EC 6.2.1), 4CLL9 (Q84P23). Source: Jasmonates meet fatty acids: functional analysis of a new acyl-coenzyme A synthetase family from Arabidopsis thaliana (PMID 18267944).
  Coenzyme A + ATP + (15Z)-12-Oxophyto-10,15-dienoate => AMP + 12-Oxo-10,15(Z)-phytodienoyl-CoA + Diphosphate; rate law Michaelis-Menten; recombinant; pH 7.5; concentration(ATP) 0.005 M, Km((15Z)-12-Oxophyto-10,15-dienoate) 1.1e-05 ± 5e-06 M, concentration(unknown compound) 0.002 to 0.008 mg/ml, concentration((15Z)-12-Oxophyto-10,15-dienoate) 4e-06 to 0.0016 M, kcat/Km((15Z)-12-Oxophyto-10,15-dienoate) 2.379e+05 M^-1 s^-1, concentration(Coenzyme A) 0.0005 M, kcat 2.62 ± 0.93 s^-1
Arabidopsis thaliana: Acid--thiol ligases (EC 6.2.1), 4CLL7 (Q9M0X9). Source: A new type of peroxisomal acyl-coenzyme A synthetase from Arabidopsis thaliana has the catalytic capacity to activate biosynthetic precursors of jasmonic acid (PMID 15677481).
  (15Z)-12-Oxophyto-10,15-dienoate + ATP + Coenzyme A => AMP + 12-Oxo-10,15(Z)-phytodienoyl-CoA + Diphosphate; tissue leaf; rate law Michaelis-Menten; recombinant; pH 7.5; kcat 0.3 ± 0.08 s^-1, kcat/Km((15Z)-12-Oxophyto-10,15-dienoate) 3190 M^-1 s^-1, concentration(Coenzyme A) 0.0005 M, concentration((15Z)-12-Oxophyto-10,15-dienoate) 4e-06 to 0.0016 M, Km((15Z)-12-Oxophyto-10,15-dienoate) 9.3e-05 ± 3.6e-05 M, concentration(unknown compound) 0.002 to 0.008 mg/ml, concentration(ATP) 0.005 M
Arabidopsis thaliana: Acid--thiol ligases (EC 6.2.1), 4CLL7 (Q9M0X9). Source: Jasmonates meet fatty acids: functional analysis of a new acyl-coenzyme A synthetase family from Arabidopsis thaliana (PMID 18267944).
  Coenzyme A + ATP + (15Z)-12-Oxophyto-10,15-dienoate => AMP + 12-Oxo-10,15(Z)-phytodienoyl-CoA + Diphosphate; rate law Michaelis-Menten; recombinant; pH 7.5; concentration(ATP) 0.005 M, concentration(unknown compound) 0.002 to 0.008 mg/ml, concentration(Coenzyme A) 0.0005 M, kcat 0.3 ± 0.08 s^-1, kcat/Km((15Z)-12-Oxophyto-10,15-dienoate) 3200 M^-1 s^-1, concentration((15Z)-12-Oxophyto-10,15-dienoate) 4e-06 to 0.0016 M, Km((15Z)-12-Oxophyto-10,15-dienoate) 9.3e-05 ± 3.6e-05 M